Curated chemical-gene interactions, Comparative Toxicogenomics Database
Organism: Rattus norvegicus

Effects on cell and tissue processes:
- the compound results in decreased regulation of blood pressure, in Cardiovascular System (PMID 7620700)
- the compound inhibits the reaction [Norepinephrine results in increased vasoconstriction], in Kidney, Blood Vessels (PMID 7620700)

Compound: LR B-081 (MeSH C094835)
